Tetrahydrofolate biosynthesis in Staphylococcus aureus (strain MRSA252)

Class: Cofactor biosynthesis

Sub-pathway: 2-amino-4-hydroxy-6-hydroxymethyl-7,8-dihydropteridine diphosphate from 7,8-dihydroneopterin triphosphate
Step 3 of 4: Dihydroneopterin aldolase, gene folB (SAR0516), UniProt Q6GJF6, EC 4.1.2.25, 5.1.99.8
  7,8-dihydroneopterin = 6-hydroxymethyl-7,8-dihydropterin + glycolaldehyde [RHEA:10540]
  7,8-dihydroneopterin = 7,8-dihydromonapterin [RHEA:45328]

Sub-pathway: 7,8-dihydrofolate from 2-amino-4-hydroxy-6-hydroxymethyl-7,8-dihydropteridine diphosphate and 4-aminobenzoate
Step 1 of 2: Dihydropteroate synthase, gene folP (SAR0515), UniProt Q6GJF7, EC 2.5.1.15
  (7,8-dihydropterin-6-yl)methyl diphosphate + 4-aminobenzoate = 7,8-dihydropteroate + diphosphate [RHEA:19949]
  Cofactors: Mg(2+)
  Function: Catalyzes the condensation of para-aminobenzoate (pABA) with 6-hydroxymethyl-7,8-dihydropterin diphosphate (DHPt-PP) to form 7,8-dihydropteroate (H2Pte), the immediate precursor of folate derivatives.

Sub-pathway: 5,6,7,8-tetrahydrofolate from 7,8-dihydrofolate
Step 1 of 1: Dihydrofolate reductase, gene folA (SAR1439), UniProt Q6GGY1, EC 1.5.1.3
  (6S)-5,6,7,8-tetrahydrofolate + NADP(+) = 7,8-dihydrofolate + NADPH + H(+) [RHEA:15009]
  Function: Key enzyme in folate metabolism. Catalyzes an essential reaction for de novo glycine and purine synthesis, and for DNA precursor synthesis (By similarity).
